An enzyme

[Reaction]
  D-altronate = 2-dehydro-3-deoxy-D-gluconate + H2O

[Reactions in KEGG]
  D-Altronate <=> 2-Dehydro-3-deoxy-D-gluconate + H2O (R01540)

[Substrates]
  D-altronate

[Products]
  2-dehydro-3-deoxy-D-gluconate; H2O

[Pathways]
  Pentose and glucuronate interconversions (map00040)
  Metabolic pathways (map01100)

Name of this enzyme: altronate dehydratase
EC 4.2.1.7
Class: Lyases > Carbon-oxygen lyases > Hydro-lyases
Systematic name: D-altronate hydro-lyase (2-dehydro-3-deoxy-D-gluconate-forming)
Also called: D-altronate hydro-lyase

[Orthologs]
  altronate hydrolase (uxaA, K01685): E. coli uxaA
  altronate dehydratase small subunit (uxaA1, K16849)
  altronate dehydratase large subunit (uxaA2, K16850)

[History]
  EC 4.2.1.7 created 1961, deleted 1972, reinstated 1976

[References]
  SMILEY JD and ASHWELL G. Uronic acid metabolism in bacteria. III. Purification and properties of D-altronic acid and D-mannonic acid dehydrases in Escherichia coli. J Biol Chem 235:1571-5 (1960) PMID:13831814
